OR2AG1 (Homo sapiens): relations recorded in Comparative Toxicogenomics Database
Gene-to-gene relations here were derived automatically, often by joining two papers through a shared chemical. They need not mean that one gene acts on the other.

OR2AG1 is affected by CGP 52608 [PMID 28238834]; Zinc deficiency [PMID 22171008]; benzo[a]pyrene [PMID 27901495].
OR2AG1 is in a complex with RORA.